Compound: Photinus luciferin
KEGG compound C02740
Also called: (S)-4,5-Dihydro-2-(6-hydroxy-1,3-benzothiazol-2-yl)thiazole-4-carboxylic acid; (S)-4,5-Dihydro-2-(6-hydroxy-2-benzothiazolyl)-4-thiazolecarboxylic acid; Firefly luciferin; D-Firefly luciferin

## Properties
  Formula: C11H8N2O3S2
  Exact mass: 279.9976
  Mol weight: 280.33

## Reactions
  Photinus luciferin + Oxygen + ATP <=> Oxidized Photinus luciferin + hn + AMP + Diphosphate + CO2 (R04036, EC 1.13.12.7)

## Cross-references
  CAS: 2591-17-5
  PubChem: 5700
  PDB-CCD: ESJ[PDBj]
  NIKKAJI: J7.623F
